Phenytoin
Rattus norvegicus, Comparative Toxicogenomics Database, MeSH D010672

Phenytoin results in increased expression of mRNA:
- Abhd5, Adamts9, Adgrb3, Akap10, Amn1, Arfip1, Arhgap39, Armc8, Cacybp, Ca6, Cbll1, Ccnc, Cdx2, Cep57, Cmpk1, Cnot7, Cpsf6, Crppa, Cul4a, Cx3cl1, Cyp7b1, Dhx9, Ebpl, Egr3, Eif1a, Fbxl3, Fbxo30, Fgf12, Fmr1, Fndc3a, Gclm, Gnl2, Gnpda2, Gpm6a, Grin1, Helz, Hexim1, Hnrnpa2b1, Hook3, Inpp5f, Ipp, Irf9, Itgb3bp, Kcnd2, Kctd3, Khdrbs2, Klf2, Klhl2, Klhl7, Krit1, Lama2, Ldb2, Lrba, Ltbp4, Lypla1, Map3k4, Mapre3, Mex3d, Mgat2, Mrps18c, Mtf2, Mthfd1l, Mtx2, Ngly1, Npas2, Nr2f1, Nr3c1, Nsmce3, Nt5dc1, Nup153, Pard6g, Parg, Pbx1, Pcyox1, Phf14, Plcl1, Plec, Pnn, Ppil4, Prmt3, Psip1, Psmc6, Psmd12, Ptbp2, Ptgs2, Rai1, Ranbp6, Rapgef4, Rbm12, Rbm3, Rbm34, Rdh14, Riok2, Rnd1, Rnf115, Rpe, Rps6ka3, Ryr2, Sart3, Scaf1, Senp7, Sh3yl1, Siah1, Sipa1l1, Slc4a3, Smarca1, Smarca5, Smc2, Smc5, Snx2, Sult1d1, Sypl1, Taf9b, Tceal1, Terf1, Trmt10b, Tp53bp2, Tut4, Ube2d2, Ubr1, Vars2, Yme1l1, Zbtb35, Zfp503, Zfp638, Zscan21 (PMID 20345932)
- Abcc3, Akr7a3, Aldh1a1, Cyp1a1, Enpep, Ephx1, Gsta2, Gstm1, Gstm2, Hmox1, Me1, Nqo1, Pgrmc1, St13, Tkt, Txnrd1, Ugt1a1, UGT1A6, Ugt2b1 (PMID 17381134)
- Cyp2b1, Cyp2b2, Cyp3a23-3a1 (PMID 10945841)
- Aldh1a7 (PMID 15120968)
- Cyp3a2 (PMID 17505019)
- Pdgfb (PMID 8463938)

Phenytoin results in decreased expression of mRNA:
- Akr7a3, Cd47, Cp, Cyp2e1, Cyp3a23-3a1, Cyp4a1, Enpep, Ephx2, F10, G6pc1, Gsta2, Igf1, Mbl1, Nucleolin, Slc22a7, Sult1a1, Ugdh (PMID 17381134)
- Aaas, Adrb3, Agap3, Atpaf1, B4galt7, C2, Clcn6, Dmtn, Lsm1, Nelfa, Rnaseh1, Rsrc1, Thoc6, Ubl5 (PMID 20345932)
- Cyp2b1 (PMID 9819145)
- Prl (PMID 3734668)
- Sult2a1 (PMID 9566755)

Phenytoin results in increased expression of protein:
- Abcc1, Abcc2, Nr1i2, Nr1i3 (PMID 18473823)
- Ar, Cyp3a2 (PMID 19226368)
- ABCB1 (PMID 15569486)
- Ahr (PMID 17505019)
- Ccl2 (PMID 14578793)
- Pdgfb (PMID 8463938)

Phenytoin affects the expression of mRNA:
- Caskin1, Crh, Lap3, Nap1l2 (PMID 20345932)

Phenytoin results in decreased expression of protein:
- Calca (PMID 2470235)
- Fos (PMID 7789465)
- Prl (PMID 3734668)

Phenytoin results in increased activity of protein:
- Kyat1 (PMID 16765940)

Interactions in context:
- Amino Acids, Peptides, and Proteins inhibits the reaction [Phenytoin results in increased expression of ABCB1 protein] (PMID 18473823)
- Phenytoin results in increased expression of and results in increased activity of ABCB1A protein (PMID 18440557)
- KN 62 inhibits the reaction [Phenytoin results in increased expression of ABCC1 protein] (PMID 18473823)
- Tetradecanoylphorbol Acetate inhibits the reaction [Phenytoin results in increased expression of ABCC1 protein] (PMID 18473823)
- ABCC2 protein affects the transport of Phenytoin (PMID 12663688, 14636316)
- KN 62 inhibits the reaction [Phenytoin results in increased expression of ABCC2 protein] (PMID 18473823)
- Tetradecanoylphorbol Acetate inhibits the reaction [Phenytoin results in increased expression of ABCC2 protein] (PMID 18473823)
- Ketoconazole inhibits the reaction [Phenytoin results in increased expression of AHR protein] (PMID 17505019)
- Ketoconazole inhibits the reaction [Phenytoin results in increased expression of AR protein] (PMID 19226368)
- CYP2C19 protein results in increased metabolism of Phenytoin (PMID 15569425)
- CYP2C9 protein results in increased metabolism of Phenytoin (PMID 15569425)
- Ketoconazole inhibits the reaction [Phenytoin results in increased expression of CYP3A2 protein] (PMID 19226368)
- [Phenytoin co-treated with Drugs, Chinese Herbal] inhibits the reaction [Kainic Acid results in increased expression of FOS mRNA] (PMID 8758711)

Effects on cell and tissue processes:
- Phenytoin results in increased apoptotic process, in Neurons (PMID 26865186)
- Carbamazepine promotes the reaction [Phenytoin results in increased cell death], in Brain (PMID 17636003)
- Melatonin inhibits the reaction [[Phenytoin co-treated with Phenobarbital] results in increased cell death], in Hepatocytes (PMID 24493665)
- [Phenytoin co-treated with Phenobarbital] results in increased cell death, in Hepatocytes (PMID 24493665)
- Phenytoin results in decreased cell death, in Retinal Ganglion Cells (PMID 12126947)
- Phenytoin results in increased cell death, in Brain (PMID 17636003)
- Taurine inhibits the reaction [[Phenytoin co-treated with Phenobarbital] results in increased cell death], in Hepatocytes (PMID 24493665)
- Topiramate promotes the reaction [Phenytoin results in increased cell death], in Brain (PMID 17636003)
- Phenytoin results in increased cell population proliferation, in Liver (PMID 1669223, 39441382)
- Phenytoin results in increased cell population proliferation, in Kidney (PMID 1669223)
- Phenytoin affects detection of oxidative stress, in Liver (PMID 24486436)
- Phenytoin results in decreased excitatory postsynaptic potential, in Hippocampus (PMID 2843632)
- Melatonin inhibits the reaction [[Phenytoin co-treated with Phenobarbital] results in decreased glutathione biosynthetic process], in Hepatocytes (PMID 24493665)
- [Phenytoin co-treated with Phenobarbital] results in decreased glutathione biosynthetic process, in Hepatocytes (PMID 24493665)
- Taurine inhibits the reaction [[Phenytoin co-treated with Phenobarbital] results in decreased glutathione biosynthetic process], in Hepatocytes (PMID 24493665)
- Phenytoin results in increased leukocyte migration involved in inflammatory response, in Liver (PMID 39441382)
- Phenytoin results in increased negative regulation of neuronal action potential, in Cerebral Cortex, Neurons, Cells, Cultured (PMID 29596924)
- [Phenytoin co-treated with Phenobarbital] results in increased reactive oxygen species metabolic process, in Hepatocytes (PMID 24493665)
- Phenytoin affects regulation of cell size, in Hepatocytes (PMID 39441382)
- Melatonin inhibits the reaction [[Phenytoin co-treated with Phenobarbital] affects regulation of mitochondrial membrane potential], in Hepatocytes (PMID 24493665)
- [Phenytoin co-treated with Phenobarbital] affects regulation of mitochondrial membrane potential, in Hepatocytes (PMID 24493665)
- Taurine inhibits the reaction [[Phenytoin co-treated with Phenobarbital] affects regulation of mitochondrial membrane potential], in Hepatocytes (PMID 24493665)
- Phenytoin affects thyroid hormone metabolic process, in Serum (PMID 39441382)
- [Phenytoin affects thyroid hormone metabolic process] which results in decreased abundance of Thyroxine, in Serum (PMID 39441382)
- Phenytoin results in decreased thyroid hormone transport, in Hepatocytes, Cell Line, Tumor (PMID 28119167)
